SynGO synapse annotation of Capn2
Organism: Mus musculus
Type: Gene Ontology causal activity model
Rationale: Figure 3a: "Hippocampal neurons were preloaded with the FRET substrate and treated with BDNF (50 ng/ml) for 10 min or EGF (20 ng/ml) for 2 min. They were then fixed, stained with phalloidin-Alexa Fluor594, and processed for confocal microscopy. Decrease in FRET signal (increased fluorescence) was observed in dendrites as well as in dendritic spine-like structures labeled with phalloidin-Alexa Fluor594 (arrows)". Experimental description: M&M: "Whole cerebral neocortex of embryonic day 18-19 rats (Sprague Dawley) or hippocampi of embryonic day 18 mice (BALB/c) were digested with trypsin before mechanical dissociation and plating" In vitro analysis was performed using purified rat m-calpain (0.5 μm; Calbiochem), the FRET substrate (100 μm), and CaCl2 (5 mm) in 50 μl calpain buffer (in mm: 50 Tris, 150 NaCl, and 1 EDTA, pH 7.5) inside a 10 mm UV quartz cuvette at room temperature and using a HORIBA Jobin Yvon FluoroMax-3 spectrofluorometer.
Gene products: Capn2

Annotated activities:
1. activity of Capn2 [PMID 20089917]
   occurs in: postsynapse (part of hippocampal formation) [PMID 20089917]